MNXR157812: Monoglucosyldiacylglycerol synthase(16:1(9Z)/16:1(9Z))

Reaction: 1,2-Diacyl-3-O-(beta-D-glucopyranosyl)-sn-glycerol(16:1(9Z)/16:1(9Z)) + UDP = UDP-alpha-D-glucose + 1,2-Diacyl-sn-glycerol (dihexadec-9-enoyl, n-C16:1)
Not balanced or not checked.
Compounds:
- 1,2-Diacyl-3-O-(beta-D-glucopyranosyl)-sn-glycerol(16:1(9Z)/16:1(9Z)) (MNXM1093041; biggM:glcdg161)
- UDP (MNXM1102128; chebi:58223), C9H11N2O12P2, charge -3, SMILES O=C1C=CN([C@@H]2O[C@H](COP(=O)([O-])OP(=O)([O-])[O-])[C@@H](O)[C@H]2O)C(=O)N1
- UDP-alpha-D-glucose (MNXM1364019; chebi:58885), C15H22N2O17P2, charge -2, SMILES O=C1C=CN([C@@H]2O[C@H](COP(=O)([O-])OP(=O)([O-])O[C@H]3O[C@H](CO)[C@@H](O)[C@H](O)[C@H]3O)[C@@H](O)[C@H]2O)C(=O)N1
- 1,2-Diacyl-sn-glycerol (dihexadec-9-enoyl, n-C16:1) (MNXM3774; biggM:12dgr161), C35H64O5, charge 0, SMILES CCCCCCC=CCCCCCCCC(=O)OCC(CO)OC(=O)CCCCCCCC=CCCCCCC

The same reaction in each source database:
- BiGG GLUDGS_HDE_HDE (Monoglucosyldiacylglycerol synthase(16:1(9Z)/16:1(9Z))): H+ + UDP C9H11N2O12P2 + 1,2-Diacyl-3-O-(beta-D-glucopyranosyl)-sn-glycerol(16:1(9Z)/16:1(9Z)) = 1,2-Diacyl-sn-glycerol (dihexadec-9-enoyl, n-C16:1) + UDPglucose
